C1x-C1y:*-O1a:C1x+C2y-C1x+C2y
KEGG reaction class RC00723 (atom-type changes at the reaction centre, the different atoms and the matched atoms)

[Substrate-product pairs]
  C23265 / C23266
  Jasmone / (Z,S)-Jasmolone
  Taxa-4(20),11(12)-dien-5alpha-ol / Taxa-4(20),11(12)-dien-5alpha,13alpha-diol
  (R)-Limonene / (+)-trans-Carveol
  Strigol / 5-Deoxystrigol
  Taxa-4(20),11(12)-dien-5alpha-yl acetate / Taxa-4(20),11(12)-dien-5alpha-acetoxy-10beta-ol
  Retinoate / all-trans-4-Hydroxyretinoic acid
  (+)-epi-Isozizaene / (5R)-Albaflavenol
  Calcidiol / Calcitriol
  (+)-cis-Sabinol / (+)-Sabinene
  (+)-epi-Isozizaene / (5S)-Albaflavenol
  ent-Sandaracopimaradien-3beta-ol / Oryzalexin D
  (S)-Limonene / (-)-trans-Carveol
  Secalciferol / Calcitetrol

[Reactions]
  5alpha-Acetoxytaxa-4(20),11-dien-13alpha-ol + [Reduced NADPH---hemoprotein reductase] + Oxygen <=> 5alpha-Acetoxytaxa-4(20),11-dien-10beta,13alpha-diol + [Oxidized NADPH---hemoprotein reductase] + H2O (R13831)
  Jasmone <=> (Z,S)-Jasmolone (R13649)
  Taxa-4(20),11(12)-dien-5alpha-ol + [Reduced NADPH---hemoprotein reductase] + Oxygen <=> Taxa-4(20),11(12)-dien-5alpha,13alpha-diol + [Oxidized NADPH---hemoprotein reductase] + H2O (R06308)
  (R)-Limonene + [Reduced NADPH---hemoprotein reductase] + Oxygen <=> (+)-trans-Carveol + [Oxidized NADPH---hemoprotein reductase] + H2O (R06119)
  5-Deoxystrigol <=> Strigol (R08990)
  Taxa-4(20),11(12)-dien-5alpha-yl acetate + [Reduced NADPH---hemoprotein reductase] + Oxygen <=> Taxa-4(20),11(12)-dien-5alpha-acetoxy-10beta-ol + [Oxidized NADPH---hemoprotein reductase] + H2O (R06309)
  Retinoate + [Reduced NADPH---hemoprotein reductase] + Oxygen <=> all-trans-4-Hydroxyretinoic acid + [Oxidized NADPH---hemoprotein reductase] + H2O (R08392)
  (+)-epi-Isozizaene + 2 Reduced [2Fe-2S] ferredoxin + 2 H+ + Oxygen <=> (5R)-Albaflavenol + 2 Oxidized [2Fe-2S] ferredoxin + H2O (R08853)
  Calcidiol + 2 Reduced adrenal ferredoxin + 2 H+ + Oxygen <=> Calcitriol + Oxidized adrenal ferredoxin + H2O (R03610)
  (+)-Sabinene + NADPH + H+ + Oxygen <=> (+)-cis-Sabinol + NADP+ + H2O (R09935)
  (+)-epi-Isozizaene + 2 Reduced [2Fe-2S] ferredoxin + 2 H+ + Oxygen <=> (5S)-Albaflavenol + 2 Oxidized [2Fe-2S] ferredoxin + H2O (R08851)
  Calcidiol + Oxygen + 2 Reduced ferredoxin + 2 H+ <=> Calcitriol + 2 Oxidized ferredoxin + H2O (R11459)
  ent-Sandaracopimaradien-3beta-ol + [Reduced NADPH---hemoprotein reductase] + Oxygen <=> Oryzalexin D + [Oxidized NADPH---hemoprotein reductase] + H2O (R11658)
  (S)-Limonene + Oxygen + [Reduced NADPH---hemoprotein reductase] <=> (-)-trans-Carveol + [Oxidized NADPH---hemoprotein reductase] + H2O (R02468)
  Secalciferol + 2 Reduced adrenal ferredoxin + 2 H+ + Oxygen <=> Calcitetrol + Oxidized adrenal ferredoxin + H2O (R11324)

[Pathways]
  Steroid biosynthesis (rn00100)
  alpha-Linolenic acid metabolism (rn00592)
  Retinol metabolism (rn00830)
  Monoterpenoid biosynthesis (rn00902)
  Limonene degradation (rn00903)
  Diterpenoid biosynthesis (rn00904)
  Carotenoid biosynthesis (rn00906)
  Sesquiterpenoid and triterpenoid biosynthesis (rn00909)
  Metabolic pathways (rn01100)
  Biosynthesis of secondary metabolites (rn01110)
  Microbial metabolism in diverse environments (rn01120)

[Orthologs]
  (S)-limonene 6-monooxygenase [EC:1.14.14.51] (K07381)
  cytochrome P450 family 1 subfamily A1 [EC:1.14.14.1] (K07408)
  cytochrome P450 family 1 subfamily A2 [EC:1.14.14.1] (K07409)
  cytochrome P450 family 2 subfamily A [EC:1.14.14.1] (K07411)
  cytochrome P450 family 2 subfamily B [EC:1.14.14.1] (K07412)
  cytochrome P450 family 2 subfamily C [EC:1.14.14.1] (K07413)
  cytochrome P450 family 2 subfamily S1 [EC:1.14.14.1] (K07420)
  cytochrome P450 family 2 subfamily W1 [EC:1.14.14.-] (K07423)
  cytochrome P450 family 3 subfamily A [EC:1.14.14.1] (K07424)
  cytochrome P450 family 26 subfamily A [EC:1.14.14.-] (K07437)
  calcidiol 1-monooxygenase (25-hydroxyvitamin D3 1alpha-hydroxylase) [EC:1.14.15.18] (K07438)
  epi-isozizaene 5-monooxygenase / beta-farnesene synthase [EC:1.14.15.39 4.2.3.47] (K12645)
  cytochrome P450 family 26 subfamily B [EC:1.14.14.-] (K12664)
  cytochrome P450 family 26 subfamily C [EC:1.14.14.-] (K12665)
  taxane 13alpha-hydroxylase [EC:1.14.14.106] (K12922)
  taxane 10beta-hydroxylase [EC:1.14.14.105] (K12924)
  limonene hydroxylase [EC:1.14.14.51 1.14.14.52 1.1.1.243 1.1.1.144] (K14732)
  ent-cassa-12,15-diene 11-hydroxylase / oryzalexin D synthase [EC:1.14.14.112 1.14.14.123] (K16084)
  cytochrome P450 family 2 subfamily A6 [EC:1.14.14.-] (K17683)
  cytochrome P450 family 3 subfamily A4 [EC:1.14.13.32 1.14.14.55 1.14.14.56 1.14.14.57 1.14.14.73 1.14.14.-] (K17689)
  cytochrome P450 family 3 subfamily A5 [EC:1.14.14.1] (K17690)
  cytochrome P450 family 3 subfamily A7 [EC:1.14.14.1] (K17691)
  cytochrome P450 family 2 subfamily B6 [EC:1.14.14.-] (K17709)
  cytochrome P450 family 2 subfamily C8 [EC:1.14.14.1] (K17718)
  cytochrome P450 family 2 subfamily C9 [EC:1.14.14.51 1.14.14.52 1.14.14.53 1.14.14.-] (K17719)
  cytochrome P450 family 2 subfamily C18 [EC:1.14.14.1] (K17720)
  vitamin D 1,25-hydroxylase [EC:1.14.15.22] (K21146)
  jasmone hydroxylase (K29093)
